vitamin A2
Azumapecten farreri, Comparative Toxicogenomics Database, MeSH C024366

Effects on cell and tissue processes:
- [sodium arsenate affects retinoid metabolic process] which results in increased abundance of vitamin A2, in Gills (PMID 36459772)
